# NEMHAUSER_IAA-AUXIN-TREATMEN_DN

Organism: Arabidopsis thaliana
Source: PlantGSEA

Down-regulated genes by IAA (Table 6 PubmedID:15328536)

How growth regulators provoke context-specific signals is a fundamental question in developmental biology. In plants, both auxin and brassinosteroids (BRs) promote cell expansion, and it was thought that they activated this process through independent mechanisms. In this work, we describe a shared auxin:BR pathway required for seedling growth. Genetic, physiological, and genomic analyses demonstrate that response from one pathway requires the function of the other, and that this interdependence does not act at the level of hormone biosynthetic control. Increased auxin levels saturate the BR-stimulated growth response and greatly reduce BR effects on gene expression. Integration of these two pathways is downstream from BES1 and Aux/IAA proteins, the last known regulatory factors acting downstream of each hormone, and is likely to occur directly on the promoters of auxin:BR target genes. We have developed a new approach to identify potential regulatory elements acting in each hormone pathway, as well as in the shared auxin:BR pathway. We show that one element highly overrepresented in the promoters of auxin- and BR-induced genes is responsive to both hormones and requires BR biosynthesis for normal expression. This work fundamentally alters our view of BR and auxin signaling and describes a powerful new approach to identify regulatory elements required for response to specific stimuli.

Genes (77):
- CIA2 (chloroplast import apparatus 2)
- LBD25 (LOB domain-containing protein 25)
- AT3G54580 (Proline-rich extensin-like family protein)
- PRP3 (proline-rich protein 3)
- TPPB (trehalose-6-phosphate phosphatase)
- AT3G24210 (Ankyrin repeat family protein)
- MES8 (methyl esterase 8)
- AT3G22970 (hypothetical protein (DUF506))
- AT3G07660 (flocculation protein (DUF1296))
- AT3G56230 (BTB/POZ domain-containing protein)
- CAX1 (cation exchanger 1)
- CASP5 (Uncharacterized protein family (UPF0497))
- ABCC13 (multidrug resistance-associated protein 11)
- AT4G08410 (Proline-rich extensin-like family protein)
- GSTU27 (glutathione S-transferase tau 27)
- TIP2;3 (tonoplast intrinsic protein 2;3)
- ARP1 (RNA-binding (RRM/RBD/RNP motifs) family protein)
- PHO1 (phosphate 1)
- AT5G14090 (regulator of nonsense transcript protein)
- AT1G21090 (Cupredoxin superfamily protein)
- AT1G71970 (uncharacterized protein)
- BBX14 (B-box type zinc finger protein with CCT domain-containing protein)
- EXT6 (Proline-rich extensin-like family protein)
- BRL2 (BRI1-like 2)
- EXT13 (proline-rich extensin-like family protein)
- AT5G04790 (uncharacterized protein)
- EXT10 (Proline-rich extensin-like family protein)
- AT1G74940 (cyclin-dependent kinase, putative (DUF581))
- AT1G72510 (DUF1677 family protein (DUF1677))
- AT4G33770 (Inositol 1,3,4-trisphosphate 5/6-kinase family protein)
- AT3G52490 (Double Clp-N motif-containing P-loop nucleoside triphosphate hydrolases superfamily protein)
- AT5G47610 (RING/U-box superfamily protein)
- AT1G25230 (Calcineurin-like metallo-phosphoesterase superfamily protein)
- MLO10 (Seven transmembrane MLO family protein)
- RHS13 (root hair specific 13)
- AT3G52480 (uncharacterized protein)
- AT5G14880 (Potassium transporter family protein)
- AT3G22104 (Phototropic-responsive NPH3 family protein)
- AT1G17970 (RING/U-box superfamily protein)
- ABCG29 (pleiotropic drug resistance 1)
- BOR1 (HCO3- transporter family)
- PIP2;4 (plasma membrane intrinsic protein 2;4)
- AT2G44130 (Galactose oxidase/kelch repeat superfamily protein)
- CLE2 (CLAVATA3/ESR-related 2)
- IQD12 (IQ-domain 12)
- AGP3 (arabinogalactan protein 3)
- AT5G19800 (hydroxyproline-rich glycoprotein family protein)
- AT3G01260 (Galactose mutarotase-like superfamily protein)
- AT5G06630 (proline-rich extensin-like family protein)
- AT2G16980 (Major facilitator superfamily protein)
- AAP3 (amino acid permease 3)
- HRGP1 (hydroxyproline-rich glycoprotein)
- AT4G01140 (transmembrane protein, putative (DUF1191))
- AT1G19900 (glyoxal oxidase-related protein)
- AT5G62360 (Plant invertase/pectin methylesterase inhibitor superfamily protein)
- AT3G63210 (mediator of aba-regulated dormancy protein (DUF581))
- AT1G49470 (transmembrane epididymal protein (DUF716))
- AT2G41610 (uncharacterized protein)
- XTH26 (xyloglucan endotransglucosylase/hydrolase 26)
- AT1G72430 (SAUR-like auxin-responsive protein family)
- ABCG14 (ATP-binding cassette 14)
- AT3G16180 (Major facilitator superfamily protein)
- UMAMIT17 (nodulin MtN21 /EamA-like transporter family protein)
- GSTU26 (glutathione S-transferase tau 26)
- CYP711A1 (cytochrome P450, family 711, subfamily A, polypeptide 1)
- AT3G43670 (Copper amine oxidase family protein)
- ABCC8 (multidrug resistance-associated protein 6)
- CYP718 (cytochrome P450, family 718)
- AT1G56230 (enolase (DUF1399))
- CXE5 (carboxyesterase 5)
- AT5G15180 (Peroxidase superfamily protein)
- AT3G20015 (Eukaryotic aspartyl protease family protein)
- SHV2 (COBRA-like extracellular glycosyl-phosphatidyl inositol-anchored protein family)
- ABCG35 (pleiotropic drug resistance 7)
- CYCB1;4 (Cyclin B1;4)
- MYB48 (myb domain protein 48)
- HOL2 (S-adenosyl-L-methionine-dependent methyltransferases superfamily protein)

Authors: Liming Lai and Xijin Ge
Collection: Literature
